Relations of Homo sapiens TYRP1 in PathBank, through Pathway Commons
These relations were computed from reaction records, so a cited paper may support only one of the underlying steps.

TYRP1 catalyses a step that follows the step catalysed by DAO; DDO; PIPOX; XDH.
TYRP1 catalyses a step that precedes the step catalysed by ATAD1; NUDT12.